Relations of Homo sapiens RFC1 in Comparative Toxicogenomics Database, through Pathway Commons
Pathway Commons computed the links between genes from records about chemicals. Many just mean that two genes share a chemical or a treatment in the cited papers.

RFC1 has its expression controlled by CYP3A4 [PMID 33884520].
RFC1 is affected by (S)-colchicine [PMID 24211769]; Arsenic [PMID 25304211]; FR900359 [PMID 37730182]; adenine [PMID 24211769]; aflatoxin B1 [PMID 28458013]; all-trans-retinoic acid [PMID 33167477]; benzo[a]pyrene [PMID 27901495]; benzo[a]pyrene diol epoxide I [PMID 19150397, 20382639]; caffeine [PMID 35688186]; carbamazepine [PMID 25979313]; cisplatin [PMID 21151649, 24211769, 27594783]; coumarin [PMID 35688186]; cyclosporin A [PMID 27989131]; dicrotophos [PMID 28302478]; diuron [PMID 35967413]; doxorubicin [PMID 29803840]; ethanol [PMID 23378141]; ethyl methanesulfonate [PMID 23649840, 24211769]; etoposide [PMID 24211769]; methyl methanesulfonate [PMID 23649840, 24211769]; mitomycin C [PMID 24211769]; oxybenzone [PMID 36581016]; ozone [PMID 35430440]; paracetamol [PMID 21420995, 22230336]; perfluorooctanoic acid [PMID 26879310].
RFC1 is affected by potassium chromate [PMID 22714537]; quercetin [PMID 35688186]; ribonucleotide; sodium arsenite [PMID 12760830]; tris(2-butoxyethyl) phosphate [PMID 29024780].